EIF2B4 (Homo sapiens): relations recorded in Comparative Toxicogenomics Database
This database curates links between chemicals and genes. Its gene-to-gene pairs are inferred by rule, often only because both genes are linked to the same chemical, so the cited papers may not show a direct effect.

EIF2B4 has its state changed by OGA.
EIF2B4 is affected by 1,1,1-Trichloro-2-(o-chlorophenyl)-2-(p-chlorophenyl)ethane [PMID 19371625]; 2,2',4,4'-Tetrabromodiphenyl ether [PMID 31675489]; 2,4,6-tribromophenol [PMID 31675489]; 2,4-dibromophenyl 2,4,6-tribromophenyl ether [PMID 31675489]; 3,3',5,5'-tetrabromobisphenol A [PMID 31675489]; Bisphenol B [PMID 34186270]; CGP 52608 [PMID 28238834]; FR900359 [PMID 37730182]; N(alpha)-methyl-L-tryptophan [PMID 31054353]; Resveratrol [PMID 19371625]; aflatoxin B1 [PMID 28458013]; bisphenol A [PMID 31629898]; bisphenol F [PMID 34186270]; cadmium dichloride [PMID 18261755]; caffeine [PMID 35688186]; copper(II) sulfate [PMID 19549813]; decabromodiphenyl ether [PMID 31675489]; deoxynivalenol [PMID 31863870, 35307453]; doxorubicin [PMID 29803840]; enzyme inhibitor [PMID 23301498]; lead(0) [PMID 19921347, 28903495]; phenol red [PMID 31629898]; sodium arsenite [PMID 30528433]; tert-butyl hydroperoxide [PMID 15336504]; valproic acid [PMID 29501571].
EIF2B4 is in a complex with RORA.